EC 3.4.24.87: ADAMTS13 endopeptidase (BRENDA) (part 6 of 10)
Reaction: The enzyme cleaves the von Willebrand factor at bond Tyr842-/-Met843 within the A2 domain
Source tissue in Homo sapiens: plasma [Chung 2002, Plaimauer 2002, Dong 2002, Soejima 2003, Furlan 1996, Fujikawa 2001, Arai 2001, Zheng 2001, Zheng 2003, Majerus 2003, Kokame 2002, Akiyama 2009a, de Mast 2009, Gardner 2009, Zheng 2009, de Groot 2009, Raife 2009, Zhao 2009, Feys 2009, Turner 2009, Zheng 2010, Jin 2010, McGrath 2010, Wu 2010, Chen 2010]; plasma [Claus 2010, Lancellotti 2010, Trionfini 2009, Palla 2009, Lotta 2010, Kato 2009, Kosugi 2010, Vomund 2009, Dwyre 2009, Park 2009a, Varadi 2009, Hughes 2009, Niiya 2009, Sauna 2009, Larkin 2009, Akiyama 2009b, Bresin 2009, Kobayashi 2009, Hyun 2009, Taniguchi 2010, George 2009, Davis 2009]; brain (enzyme expression) [Plaimauer 2002]; heart (enzyme expression) [Plaimauer 2002]; kidney (enzyme expression) [Plaimauer 2002]; liver (enzyme expression, adult and fetal) [Plaimauer 2002]; muscle (enzyme expression) [Plaimauer 2002]; placenta (enzyme expression) [Plaimauer 2002]; testis (enzyme expression) [Plaimauer 2002]; blood plasma [Kokame 2003, Anderson 2006, Perutelli 2005b, Matsukawa 2007, Shida 2008, McKinnon 2008, Starke 2007, Jin 2008, Dong 2007, Soejima 2006, De Cristofaro 2006, Chung 2008, Tao 2006, Lam 2007, Wu 2006, Fuchigami 2008, Gunther 2007, Hiura 2010, Skipwith 2010, Lenting 2010, Veyradier 2011, Gogia 2015, Muia 2014, Rottensteiner 2019, Guo 2019]; blood plasma [Kumar 2017, Clark 2018, Connell 2016, Nixon 2019]; plasma (from patiens with type I von Willebrand disease, i.e. VWD) [Bowen 2003]; not in platelet [Furlan 1996]; serum [Furlan 1996, Graham 2019]; blood [Fujikawa 2001, Keeney 2007, Wu 2010]; kidney [Arai 2001, Dong 2007]; liver [Zheng 2001, Hershko 2012]; liver (expression at) [Kokame 2002]; blood plasma (von Willebrand factor-cleaving protease activity remains at the intermediate level in thrombotic thrombocytopenic purpura) [Sugimoto 2005]; blood plasma no severe ADAMTS13 deficiency is detected in patients with sickle cell disease [Schnog 2006]; blood plasma (platelet-poor) [Perutelli 2005a]; blood (cord blood. Neonates and children have a percentage ADANTS-13 activity similar to adults. 28/38 newborns have percentage activity within the normal range of healthy adults, 10 have significantly lower percentage activity that normalizes by day 2-3) [Schmugge 2004]; blood plasma (of normal non-pregnant woman, pregnant and post-delivery women. Between the non-pregant state and the 6-11 week period of pregnancy, there is no statistical difference in the levels of ADAMTS13 activity. Starting from the 12-16 week, group differences become significant. the late postpartum shows the highest level of protease activity, including in the non-pregant state. In non-pregnant women, protease activity is significantly lower in nulliparous compared to parous women. In pregant and psot-delivery women, mean ADAMTS13 actrivity is slightly lower in primigravidae than in multigravidae) [Sanchez-Luceros 2004]
Source tissue in Homo sapiens: blood plasma (ADAMTS13 activity decreases in a time-dependent manner during systemic inflammation) [Reiter 2005]; blood plasma (ADAMTS-13 activity in type 1, 2A, and 2B von Willebrand disease is higher than in healthy controls, but lower than in type 3 von Willebrand disease) [Perutelli 2006]; adrenal gland [Dong 2007]; blood platelet [Dong 2007]; brain [Dong 2007, Meng 2009]; endothelial cell [Dong 2007, Turner 2006, de Mast 2009, Hyun 2009]; heart [Dong 2007]; hepatic stellate cell [Dong 2007, Crawley 2011]; lung [Dong 2007]; ovary [Dong 2007]; pancreas [Dong 2007]; placenta [Dong 2007]; prostate [Dong 2007]; uterus [Dong 2007]; HUAEC cell [Turner 2006]; HUVEC cell [Turner 2006]; blood plasma (levels of ADAMTS13 are lower and levels of von Willebrand Factor are higher in young patients with cardiovascular disease compared to healthy individuals) [Bongers 2009]; plasma persistently elevated levels of von Willebrand factor in plasma during and after liver transplantation, while plasma levels of ADAMTS13 dropp during transplantation [Pereboom 2009]; endothelial cell (obtained from collagenase-digested human umbilical veins, ADAMTS-13 is released directly from the Golgi to the cell exterior without an organelle storage site, e.g. a cytoplasmic granule) [Turner 2009]; hepatic stellate cell (retinoid enriched, i.e. lipocyte, secretes the enzyme) [Claus 2010]; podocyte (secretes the enzyme) [Claus 2010]; endothelial cell (at the surface of endothelial cells) [Vomund 2009]; umbilical vein endothelial cell (at the surface of endothelial cells) [Vomund 2009]; astrocyte (in cerebral corpora amylacea, that occur in aging brains and in patients with neurodegenerative conditions) [Meng 2009]; blood platelet (synthesizes and secreted ADAMTS13) [Meng 2009]; corpus amylaceum (in astrocytes of aging brains and patients with neurodegenerative conditions. Corporae amylaceae include glycosylated material, ubiquitin, and an assortment of proteins derived from neuronal cytoplasm. Many of these proteins are not specifically localized to neurons or astrocytes, some components of corpora amylacea, such as complement proteins, are most abundantly expressed outside the central nervous system. Corporae amylaceae can result from a conglomeration of interacting proteins from degenerating neurons and from extravasated blood elements released after transient breakdown of the blood-brain barrier) [Meng 2009]; liver (synthesizes and secreted ADAMTS13) [Meng 2009]
Source tissue in Homo sapiens: neuronal cell (thrombospondin1 and ADAMTS13 form complexes together in cells and in direct protein binding assays) [Meng 2009]; plasma (the enzyme circulates in the blood) [Meng 2009]; A-498 cell (a renal carcinoma cell line) [Manea 2010]; epithelial cell (primary renal cortical cell cultures, real-time PCR and immunohistochemic analysis, overview) [Manea 2010]; kidney (in the renal cortex) [Manea 2010]; wide tissue distribution of ADAMTS13 expression [Manea 2010]; plasma (ADAMTS13 circulates in plasma) [Manea 2010]; renal tubule (in both proximal and distal in healthy persons and in patients with renal disorders, e.g. tubulopathy) [Manea 2010]; urine (only in urine from patients with renal disorder tubulopathy) [Manea 2010]; hepatic stellate cell (ADAMTS13 is secreted by almost all tissues but primarily by hepatic stellate cells) [Sauna 2009]; plasma (from paroxysmal and chronic atrial fibrillation patients and healthy controls, ADAMTS13 contents and activities, overview) [Uemura 2009]; hepatocyte (ADAMTS13 and von Willebrand factor contents, overview) [Kobayashi 2009]; hepatoma cell (ADAMTS13 and von Willebrand factor contents, overview) [Kobayashi 2009]; liver (secretes the enzyme, ADAMTS13 activity in hepatic carcinoma, liver cirrhosis due to viral infection, primary biliary cirrhosis, cholestasis, and biliary atresia, overview) [Kobayashi 2009]; ADAMTS-13 levels in healthy controls and patients with disseminated intravascular coagulation [Hyun 2009]; blood platelet (ADAMTS13 associates to the platelet surface via binding of membrane-integrated CD36) [Davis 2009]; endothelial cell (ADAMTS13 associates to the cell surface via binding of membrane-integrated CD36) [Davis 2009]; vascular endothelial cell [Crawley 2011]; leukocyte [De Cock 2015]; HeLa cell [Ling 2018]
Post-translational modification in Homo sapiens: glycoprotein (binding site for alpha-mannosyl residue, 10 potential N-glycosylation sites, Asn-Xaa-Thr/Ser) [Zheng 2001]; proteolytic modification (made as a zymogen, requires proteolytic activation, possibly intracellularly by furin, cleavage of residues 1-74) [Zheng 2001]; glycoprotein (enzym contains 10 potential N-glycosylation sites) [Majerus 2003]; proteolytic modification (propeptide is very short and poorly conserved, dispensable for protein folding, is cleaved off by furin after export from the endoplasmic reticulum, the pro-enzyme form is fully active) [Majerus 2003]; glycoprotein (N-glycosylation) [Kokame 2002]; glycoprotein (N-glycosylation is necessary for efficient secretion of ADAMTS13, while conversion of the N-glycans from oligomannose to complex type in the Golgi complex enhances the proteolytic activity of the protease toward von Willebrand factor multimers. After its secretion, ADAMTS13 does not require N-glycans for its von Willebrand factor cleaving activity) [Zhou 2009]; glycoprotein (the ADAMTS13 ancillary domains, ADAMTS13-DTCS, contain four potential N-glycosylation sites) [Akiyama 2009a]; glycoprotein (ADAMTS13 is a multidomain glycoprotein) [Zheng 2009]; proteolytic modification (the pro-peptide is removed during self-activation, which is not required for full enzyme activity) [Claus 2010]; glycoprotein [Crawley 2011, Hiura 2010]
Variants in Homo sapiens: natural mutant is cleaved at peptide bond Tyr1605-Met1606 [Chung 2002]; D500E (point mutation in the RGD cysteine-rich domain, unaltered activity compared to the wild-type enzyme) [Soejima 2003]; construction of 13 sequential C-terminal truncated mutants, mutants lacking the the cysteine-rich and spacer domain show dramatically reduced or no activity, the other mutants retain their activity, overview [Soejima 2003]; construction of an enzyme truncated after the metalloprotease domain, which is inactive, addition of the spacer region can restore activity, overview [Zheng 2003]; C508Y (naturally occuring mutant, no secretion of the enzyme to the plasma, possible defects in secretion pathway, or protein folding and stability) [Kokame 2002]; Q449stop mutant is efficiently secreted, has a MW of 54 kDa, and shows no activity, detection of naturally occuring mutations in a Japanese family with thrombotic thrombocytopenic pupura, overview [Kokame 2002]; P475S (naturally occuring mutant, efficient secretion, reduced activity) [Kokame 2002]; Q448E (naturally occuring mutant, efficient secretion, fully active) [Kokame 2002]; R268P (naturally occuring mutant, no secretion of the enzyme to the plasma, possible defects in secretion pathway, or protein folding and stability) [Kokame 2002]; introduction of polymorphisms R7W, Q448E, and A732V have no or only minor effects on ADAMTS13 secretion. In contrast, P618A, R1336W, and the A732V/P618A combination strongly reduce ADAMTS13-specific activity and antigen levels. R7W and Q448E are positive modifiers of ADAMTS13 secretion in the context of P618A and A732V but neither can rescue the severely reduced specific activity conferred by P618A. In the context of R133W, polymorphisms R7W and Q448E enhance the detrimental effect of the missense mutation and lead to undetectable enzyme activity [Plaimauer 2006]; G1239V (mutation leads to a secretion defect causing intracellular accumulation of the protease) [Peyvandi 2006]; V88M (mutation leads to a defect of secretion of the protease associated with a reduction of enzymatic activity) [Peyvandi 2006]; P475S (low activity) [Dong 2007]; P618A/A732V (mutation induces secretion deficiency) [Dong 2007]; Q448E (mutation has no significant effect on ADAMTS13 secretion) [Dong 2007]; R1336 (mutation induces secretion deficiency) [Dong 2007]; R7W (mutation has no significant effect on ADAMTS13 secretion) [Dong 2007]; deletion mutation C365DEL and a point mutation R1060W severely impair ADAMTS-13 synthesis and decrease of von Willebrand cleaving activity [Tao 2006]

References:
[Chung 2002] Chung, D.W.; Fujikawa, K. Processing of von Willebrand Factor by ADAMTS-13 (2002), Biochemistry, 41, 11065-11070.
[Plaimauer 2002] Plaimauer, B.; Zimmermann, K.; Volkel, D.; Antoine, G.; Kerschbaumer, R.; Jenab, P.; Furlan, M.; Gerritsen, H.; Lammle, B.; Schwarz, H.P.; Scheiflinger, F. Cloning, expression, and functional characterization of the von Willebrand factor-cleaving protease (ADAMTS13) (2002), Blood, 100, 3626-3632.
[Dong 2002] Dong, J.F.; Moake, J.L.; Nolasco, L.; Bernardo, A.; Arceneaux, W.; Shrimpton, C.N.; Schade, A.J.; McIntire, L.V.; Fujikawa, K.; Lopez, J.A. ADAMTS-13 rapidly cleaves newly secreted ultralarge von Willebrand factor multimers on the endothelial surface under flowing conditions (2002), Blood, 100, 4033-4039.
[Soejima 2003] Soejima, K.; Matsumoto, M.; Kokame, K.; Yagi, H.; Ishizashi, H.; Maeda, H.; Nozaki, C.; Miyata, T.; Fujimura, Y.; Nakagaki, T. ADAMTS-13 cysteine-rich/spacer domains are functionally essential for von Willebrand factor cleavage (2003), Blood, 102, 3232-3237.
[Kokame 2003] Kokame, K.; Matsumoto, M.; Fujimura, Y.; Miyata, T. VWF73, a region from D1596 to R1668 of von Willebrand factor, provides a minimal substrate for ADAMTS-13 (2003), Blood, 103, 607-612.
[Bowen 2003] Bowen, D.J.; Collins, P.W. An amino acid polymorphism in von Willebrand factor correlates with increased susceptibility to proteolysis by ADAMTS13 (2003), Blood, 103, 941-947.
[Furlan 1996] Furlan, M.; Robles, R.; Lamie, B. Partial purification and characterization of a protease from human plasma cleaving von Willebrand factor to fragments produced by in vivo proteolysis (1996), Blood, 87, 4223-4234.
[Fujikawa 2001] Fujikawa, K.; Suzuki, H.; McMullen, B.; Chung, D. Purification of human von Willebrand factor-cleaving protease and its identification as a new member of the metalloproteinase family (2001), Blood, 98, 1662-1666.
[Arai 2001] Arai, S.; Allan, C.; Streiff, M.; Hutchins, G.M.; Vogelsang, G.B.; Tsai, H.M. Von Willebrand factor-cleaving protease activity and proteolysis of von Willebrand factor in bone marrow transplant-associated thrombotic microangiopathy (2001), Hematol. J., 2, 292-299.
[Zheng 2001] Zheng, X.; Chung, D.; Takayama, T.K.; Majerus, E.M.; Sadler, J.E.; Fujikawa, K. Structure of von Willebrand factor-cleaving protease (ADAMTS13), a metalloprotease involved in thrombotic thrombocytopenic purpura (2001), J. Biol. Chem., 276, 41059-41063.
[Zheng 2003] Zheng, X.; Nishio, K.; Majerus, E.M.; Sadler, J.E. Cleavage of von Willebrand factor requires the spacer domain of the metalloprotease ADAMTS13 (2003), J. Biol. Chem., 278, 30136-30141.
[Majerus 2003] Majerus, E.M.; Zheng, X.; Tuley, E.A.; Sadler, J.E. Cleavage of the ADAMTS13 propeptide is not required for protease activity (2003), J. Biol. Chem., 278, 46643-46648.
[Kokame 2002] Kokame, K.; Matsumoto, M.; Soejima, K.; Yagi, H.; Ishizashi, H.; Funato, M.; Tamai, H.; Konno, M.; Kamide, K.; Kawano, Y.; Miyata, T.; Fujimura, Y. Mutations and common polymorphisms in ADAMTS13 gene responsible for von Willebrand factor-cleaving protease activity (2002), Proc. Natl. Acad. Sci. USA, 99, 11902-11907.
[Sugimoto 2005] Sugimoto, T.; Saigo, K.; Shin, T.; Kaneda, Y.; Manabe, N.; Narita, H.; Wakuya, J.; Imoto, S.; Murayama, T.; Matsumoto, M.; Fujimura, Y.; Nishimura, R.; Koizumi, T.; Kumagai, S. von Willebrand factor-cleaving protease activity remains at the intermediate level in thrombotic thrombocytopenic purpura (2005), Acta Haematol., 113, 198-203.
[Schnog 2006] Schnog, J.J.; Hovinga, J.A.; Krieg, S.; Akin, S.; Laemmle, B.; Brandjes, D.P.; Mac Gillavry, M.R.; Muskiet, F.D.; Duits, A.J.; Duits, A.J. ADAMTS13 activity in sickle cell disease (2006), Am. J. Hematol., 81, 492-498.
[Plaimauer 2006] Plaimauer, B.; Fuhrmann, J.; Mohr, G.; Wernhart, W.; Bruno, K.; Ferrari, S.; Konetschny, C.; Antoine, G.; Rieger, M.; Scheiflinger, F. Modulation of ADAMTS13 secretion and specific activity by a combination of common amino acid polymorphisms and a missense mutation (2006), Blood, 107, 118-125.
[Perutelli 2005a] Perutelli, P.; Amato, S.; Molinari, A.C. Cleavage of von Willebrand factor by ADAMTS-13 in vitro: effect of temperature and barium ions on the proteolysis kinetics (2005), Blood Coagul. Fibrinolysis, 16, 607-611.
[Peyvandi 2006] Peyvandi, F.; Lavoretano, S.; Palla, R.; Valsecchi, C.; Merati, G.; De Cristofaro, R.; Rossi, E.; Mannuccio Mannucci, P. Mechanisms of the interaction between two ADAMTS13 gene mutations leading to severe deficiency of enzymatic activity (2006), Hum. Mutat., 27, 330-336.
[Anderson 2006] Anderson, P.J.; Kokame, K.; Sadler, J.E. Zinc and calcium ions cooperatively modulate ADAMTS13 activity (2006), J. Biol. Chem., 281, 850-857.
[Schmugge 2004] Schmugge, M.; Dunn, M.S.; Amankwah, K.S.; Blanchette, V.S.; Freedman, J.; Rand, M.L. The activity of the von Willebrand factor cleaving protease ADAMTS-13 in newborn infants (2004), J. Thromb. Haemost., 2, 228-233.
[Sanchez-Luceros 2004] Sanchez-Luceros, A.; Farias, C.E.; Amaral, M.M.; Kempfer, A.C.; Votta, R.; Marchese, C.; Salviu, M.J.; Woods, A.I.; Meschengieser, S.S.; Lazzari, M.A. von Willebrand factor-cleaving protease (ADAMTS13) activity in normal non-pregnant women, pregnant and post-delivery women (2004), Thromb. Haemost., 92, 1320-1326.
[Reiter 2005] Reiter, R.A.; Varadi, K.; Turecek, P.L.; Jilma, B.; Knoebl, P. Changes in ADAMTS13 (von-Willebrand-factor-cleaving protease) activity after induced release of von Willebrand factor during acute systemic inflammation (2005), Thromb. Haemost., 93, 554-558.
[Perutelli 2005b] Perutelli, P.; Amato, S.; Calevo, M.G.; Molinari, A.C. Von Willerbrand factor cleaving protease (ADAMTS-13) activity is stable in a set of plasma samples after prolonged storage at -80 Deg (2005), Thromb. Res., 116, 443-445.
[Perutelli 2006] Perutelli, P.; Amato, S.; Molinari, A.C. ADAMTS-13 activity in von Willebrand disease (2006), Thromb. Res., 117, 685-688.
[Matsukawa 2007] Matsukawa, M.; Kaikita, K.; Soejima, K.; Fuchigami, S.; Nakamura, Y.; Honda, T.; Tsujita, K.; Nagayoshi, Y.; Kojima, S.; Shimomura, H.; Sugiyama, S.; Fujimoto, K.; Yoshimura, M.; Nakagaki, T.; Ogawa, H. Serial changes in von Willebrand factor-cleaving protease (ADAMTS13) and prognosis after acute myocardial infarction (2007), Am. J. Cardiol., 100, 758-763.
[Shida 2008] Shida, Y.; Nishio, K.; Sugimoto, M.; Mizuno, T.; Hamada, M.; Kato, S.; Matsumoto, M.; Okuchi, K.; Fujimura, Y.; Yoshioka, A. Functional imaging of shear-dependent activity of ADAMTS13 in regulating mural thrombus growth under whole blood flow conditions (2008), Blood, 111, 1295-1298.
[McKinnon 2008] McKinnon, T.A.; Chion, A.C.; Millington, A.J.; Lane, D.A.; Laffan, M.A. N-linked glycosylation of VWF modulates its interaction with ADAMTS13 (2008), Blood, 111, 3042-3049.
[Starke 2007] Starke, R.; Machin, S.; Scully, M.; Purdy, G.; Mackie, I. The clinical utility of ADAMTS13 activity, antigen and autoantibody assays in thrombotic thrombocytopenic purpura (2007), Br. J. Haematol., 136, 649-655.
[Jin 2008] Jin, M.; Casper, T.C.; Cataland, S.R.; Kennedy, M.S.; Lin, S.; Li, Y.J.; Wu, H.M. Relationship between ADAMTS13 activity in clinical remission and the risk of TTP relapse (2008), Br. J. Haematol., 141, 651-658.
[Dong 2007] Dong, J.F. Structural and functional correlation of ADAMTS13 (2007), Curr. Opin. Hematol., 14, 270-276.
[Keeney 2007] Keeney, S.; Grundy, P.; Collins, P.W.; Bowen, D.J. C1584 in von Willebrand factor is necessary for enhanced proteolysis by ADAMTS13 in vitro (2007), Haemophilia, 13, 405-408.
[Soejima 2006] Soejima, K.; Nakamura, H.; Hirashima, M.; Morikawa, W.; Nozaki, C.; Nakagaki, T. Analysis on the molecular species and concentration of circulating ADAMTS13 in blood (2006), J. Biochem., 139, 147-154.
[De Cristofaro 2006] De Cristofaro, R.; Peyvandi, F.; Baronciani, L.; Palla, R.; Lavoretano, S.; Lombardi, R.; Di Stasio, E.; Federici, A.B.; Mannucci, P.M. Molecular mapping of the chloride-binding site in von Willebrand factor (VWF): energetics and conformational effects on the VWF/ADAMTS-13 interaction (2006), J. Biol. Chem., 281, 30400-30411.
[Chung 2008] Chung, M.C.; Popova, T.G.; Jorgensen, S.C.; Dong, L.; Chandhoke, V.; Bailey, C.L.; Popov, S.G. Degradation of circulating von Willebrand factor and its regulator ADAMTS13 implicates secreted Bacillus anthracis metalloproteases in anthrax consumptive coagulopathy (2008), J. Biol. Chem., 283, 9531-9542.
[Turner 2006] Turner, N.; Nolasco, L.; Tao, Z.; Dong, J.F.; Moake, J. Human endothelial cells synthesize and release ADAMTS-13 (2006), J. Thromb. Haemost., 4, 1396-1404.
[Tao 2006] Tao, Z.; Anthony, K.; Peng, Y.; Choi, H.; Nolasco, L.; Rice, L.; Moake, J.L.; Dong, J.F. Novel ADAMTS-13 mutations in an adult with delayed onset thrombotic thrombocytopenic purpura (2006), J. Thromb. Haemost., 4, 1931-1935.
[Lam 2007] Lam, J.K.; Chion, C.K.; Zanardelli, S.; Lane, D.A.; Crawley, J.T. Further characterization of ADAMTS-13 inactivation by thrombin (2007), J. Thromb. Haemost., 5, 1010-1018.
[Wu 2006] Wu, J.J.; Fujikawa, K.; McMullen, B.A.; Chung, D.W. Characterization of a core binding site for ADAMTS-13 in the A2 domain of von Willebrand factor (2006), Proc. Natl. Acad. Sci. USA, 103, 18470-18474.
[Fuchigami 2008] Fuchigami, S.; Kaikita, K.; Soejima, K.; Matsukawa, M.; Honda, T.; Tsujita, K.; Nagayoshi, Y.; Kojima, S.; Nakagaki, T.; Sugiyama, S.; Ogawa, H. Changes in plasma von Willebrand factor-cleaving protease (ADAMTS13) levels in patients with unstable angina (2008), Thromb. Res., 122, 618-623.
[Gunther 2007] Gunther, K.; Garizio, D.; Nesara, P. ADAMTS13 activity and the presence of acquired inhibitors in human immunodeficiency virus-related thrombotic thrombocytopenic purpura (2007), Transfusion, 47, 1710-1716.
[Zhou 2009] Zhou, W.; Tsai, H.M. N-Glycans of ADAMTS13 modulate its secretion and von Willebrand factor cleaving activity (2009), Blood, 113, 929-935.
[Bongers 2009] Bongers, T.N.; de Bruijne, E.L.; Dippel, D.W.; de Jong, A.J.; Deckers, J.W.; Poldermans, D.; de Maat, M.P.; Leebeek, F.W. Lower levels of ADAMTS13 are associated with cardiovascular disease in young patients (2009), Atherosclerosis, 207, 250-254.
[Akiyama 2009a] Akiyama, M.; Takeda, S.; Kokame, K.; Takagi, J.; Miyata, T. Production, crystallization and preliminary crystallographic analysis of an exosite-containing fragment of human von Willebrand factor-cleaving proteinase ADAMTS13 (2009), Acta Crystallogr. Sect. F, 65, 739-742.
[Pereboom 2009] Pereboom, I.T.; Adelmeijer, J.; van Leeuwen, Y.; Hendriks, H.G.; Porte, R.J.; Lisman, T. Development of a severe von Willebrand factor/ADAMTS13 dysbalance during orthotopic liver transplantation (2009), Am. J. Transplant., 9, 1189-1196.
[de Mast 2009] de Mast, Q.; Groot, E.; Asih, P.B.; Syafruddin, D.; Oosting, M.; Sebastian, S.; Ferwerda, B.; Netea, M.G.; de Groot, P.G.; van der Ven, A.J.; Fijnheer, R. ADAMTS13 deficiency with elevated levels of ultra-large and active von Willebrand factor in P. falciparum and P. vivax malaria (2009), Am. J. Trop. Med. Hyg., 80, 492-498.
[Gardner 2009] Gardner, M.; Chion, C.; Groot, R.; Shah, A.; Crawley, J.; Lane, D. A functional calcium-binding site in the metalloprotease domain of ADAMTS13 (2009), Blood, 113, 1149-1157.
[Zheng 2009] Zheng, X. A team player: The disintegrin domain of ADAMTS13 (2009), Blood, 113, 5373-5374.
[de Groot 2009] de Groot, R.; Bardhan, A.; Ramroop, N.; Lane, D.A.; Crawley, J.T. Essential role of the disintegrin-like domain in ADAMTS13 function (2009), Blood, 113, 5609-5616.
[Raife 2009] Raife, T.J.; Cao, W.; Atkinson, B.S.; Bedell, B.; Montgomery, R.R.; Lentz, S.R.; Johnson, G.F.; Zheng, X.L. Leukocyte proteases cleave von Willebrand factor at or near the ADAMTS13 cleavage site (2009), Blood, 114, 1666-1674.
[Zhao 2009] Zhao, B.Q.; Chauhan, A.K.; Canault, M.; Patten, I.S.; Yang, J.J.; Dockal, M.; Scheiflinger, F.; Wagner, D.D. von Willebrand factor-cleaving protease ADAMTS13 reduces ischemic brain injury in experimental stroke (2009), Blood, 114, 3329-3334.
[Feys 2009] Feys, H.B.; Pareyn, I.; Vancraenenbroeck, R.; De Maeyer, M.; Deckmyn, H.; Van Geet, C.; Vanhoorelbeke, K. Mutation of the H-bond acceptor S119 in the ADAMTS13 metalloprotease domain reduces secretion and substrate turnover in a patient with congenital thrombotic thrombocytopenic purpura (2009), Blood, 114, 4749-4752.
[Turner 2009] Turner, N.A.; Nolasco, L.; Ruggeri, Z.M.; Moake, J.L. Endothelial cell ADAMTS-13 and VWF: production, release, and VWF string cleavage (2009), Blood, 114, 5102-5111.
[Zheng 2010] Zheng, X. ADAMTS13 testing: Why bother? (2010), Blood, 115, 1475-1476.
[Jin 2010] Jin, S.Y.; Skipwith, C.G.; Zheng, X.L. Amino acid residues Arg(659), Arg(660), and Tyr(661) in the spacer domain of ADAMTS13 are critical for cleavage of von Willebrand factor (2010), Blood, 115, 2300-2310.
[McGrath 2010] McGrath, R.T.; McKinnon, T.A.; Byrne, B.; OKennedy, R.; Terraube, V.; McRae, E.; Preston, R.J.; Laffan, M.A.; ODonnell, J.S. Expression of terminal alpha2-6-linked sialic acid on von Willebrand factor specifically enhances proteolysis by ADAMTS13 (2010), Blood, 115, 2666-2673.
[Wu 2010] Wu, T.; Lin, J.; Cruz, M.A.; Dong, J.F.; Zhu, C. Force-induced cleavage of single VWFA1A2A3 tridomains by ADAMTS-13 (2010), Blood, 115, 370-378.
[Chen 2010] Chen, J.; Fu, X.; Wang, Y.; Ling, M.; McMullen, B.; Kulman, J.; Chung, D.W.; Lopez, J.A. Oxidative modification of von Willebrand factor by neutrophil oxidants inhibits its cleavage by ADAMTS13 (2010), Blood, 115, 706-712.
[Claus 2010] Claus, R.A.; Bockmeyer, C.L.; Sossdorf, M.; Loesche, W. The balance between von-Willebrand factor and its cleaving protease ADAMTS13: biomarker in systemic inflammation and development of organ failure? (2010), Curr. Mol. Med., 10, 236-248.
[Lancellotti 2010] Lancellotti, S.; De Filippis, V.; Pozzi, N.; Peyvandi, F.; Palla, R.; Rocca, B.; Rutella, S.; Pitocco, D.; Mannucci, P.M.; De Cristofaro, R. Formation of methionine sulfoxide by peroxynitrite at position 1606 of von Willebrand factor inhibits its cleavage by ADAMTS-13: a new prothrombotic mechanism in diseases associated with oxidative stress (2010), Free Radic. Biol. Med., 48, 446-456.
[Trionfini 2009] Trionfini, P.; Tomasoni, S.; Galbusera, M.; Motto, D.; Longaretti, L.; Corna, D.; Remuzzi, G.; Benigni, A. Adenoviral-mediated gene transfer restores plasma ADAMTS13 antigen and activity in ADAMTS13 knockout mice (2009), Gene Ther., 16, 1373-1379.
[Palla 2009] Palla, R.; Lavoretano, S.; Lombardi, R.; Garagiola, I.; Karimi, M.; Afrasiabi, A.; Ramzi, M.; De Cristofaro, R.; Peyvandi, F. The first deletion mutation in the TSP1-6 repeat domain of ADAMTS13 in a family with inherited thrombotic thrombocytopenic purpura (2009), Haematologica, 94, 289-293.
[Lotta 2010] Lotta, L.A.; Garagiola, I.; Palla, R.; Cairo, A.; Peyvandi, F. ADAMTS13 mutations and polymorphisms in congenital thrombotic thrombocytopenic purpura (2010), Hum. Mutat., 31, 11-19.
[Kato 2009] Kato, R.; Shinohara, A.; Sato, J. ADAMTS13 deficiency, an important cause of thrombocytopenia during pregnancy (2009), Int. J. Obstet. Anesth., 18, 73-77.
[Kosugi 2010] Kosugi, N.; Tsurutani, Y.; Isonishi, A.; Hori, Y.; Matsumoto, M.; Fujimura, Y. Influenza A infection triggers thrombotic thrombocytopenic purpura by producing the anti-ADAMTS13 IgG inhibitor (2010), Intern. Med., 49, 689-693.
[Vomund 2009] Vomund, A.N.; Majerus, E.M. ADAMTS13 bound to endothelial cells exhibits enhanced cleavage of von Willebrand factor (2009), J. Biol. Chem., 284, 30925-30932.
[Dwyre 2009] Dwyre, D.M.; Dursteler, B.; Nashelsky, M.; Friedman, K.D.; Raife, T.J. Value of ADAMTS13 activity and inhibitor in the postmortem diagnosis of thrombotic thrombocytopenic purpura (2009), J. Clin. Apher., 24, 106-110.
[Park 2009a] Park, Y.A.; Hay, S.N.; King, K.E.; Matevosyan, K.; Poisson, J.; Powers, A.; Sarode, R.; Shaz, B.; Brecher, M.E. Is it quinine TTP/HUS or quinine TMA? ADAMTS13 levels and implications for therapy (2009), J. Clin. Apher., 24, 115-119.
[Varadi 2009] Varadi, K.; Rottensteiner, H.; Vejda, S.; Weber, A.; Muchitsch, E.M.; Turecek, P.L.; Ehrlich, H.J.; Scheiflinger, F.; Schwarz, H.P. Species-dependent variability of ADAMTS13-mediated proteolysis of human recombinant von Willebrand factor (2009), J. Thromb. Haemost., 7, 1134-1142.
[Hughes 2009] Hughes, C.; McEwan, J.R.; Longair, I.; Hughes, S.; Cohen, H.; Machin, S.; Scully, M. Cardiac involvement in acute thrombotic thrombocytopenic purpura: association with troponin T and IgG antibodies to ADAMTS 13 (2009), J. Thromb. Haemost., 7, 529-536.
[Niiya 2009] Niiya, M.; Endo, M.; Shang, D.; Zoltick, P.; Muvarak, N.; Cao, W.; Jin, S.; Skipwith, C.; Motto, D.; Flake, A.; Zheng, X. Correction of ADAMTS13 deficiency by in utero gene transfer of lentiviral vector encoding ADAMTS13 genes (2009), Mol. Ther., 17, 34-41.
[Meng 2009] Meng, H.; Zhang, X.; Blaivas, M.; Wang, M.M. Localization of blood proteins thrombospondin1 and ADAMTS13 to cerebral corpora amylacea (2009), Neuropathology, 29, 664-671.
[Manea 2010] Manea, M.; Tati, R.; Karlsson, J.; Békássy, Z.; Karpman, D. Biologically active ADAMTS13 is expressed in renal tubular epithelial cells (2010), Pediatr. Nephrol., 25, 87-96.
[Sauna 2009] Sauna, Z.E.; Okunji, C.; Hunt, R.C.; Gupta, T.; Allen, C.E.; Plum, E.; Blaisdell, A.; Grigoryan, V.; Geetha, S.; Fathke, R.; Soejima, K.; Kimchi-Sarfaty, C. Characterization of conformation-sensitive antibodies to ADAMTS13, the von Willebrand cleavage protease (2009), PLoS ONE, 4, e6506.
[Larkin 2009] Larkin, D.; de Laat, B.; Jenkins, P.V.; Bunn, J.; Craig, A.G.; Terraube, V.; Preston, R.J.; Donkor, C.; Grau, G.E.; van Mourik, J.A.; ODonnell, J.S. Severe Plasmodium falciparum malaria is associated with circulating ultra-large von Willebrand multimers and ADAMTS13 inhibition (2009), PLoS Pathog., 5, e1000349.
[Akiyama 2009b] Akiyama, M.; Takeda, S.; Kokame, K.; Takagi, J.; Miyata, T. Crystal structures of the noncatalytic domains of ADAMTS13 reveal multiple discontinuous exosites for von Willebrand factor (2009), Proc. Natl. Acad. Sci. USA, 106, 19274-19279.
[Bresin 2009] Bresin, E.; Gastoldi, S.; Daina, E.; Belotti, D.; Pogliani, E.; Perseghin, P.; Scalzulli, P.R.; Paolini, R.; Marceno, R.; Remuzzi, G.; Galbusera, M. Rituximab as pre-emptive treatment in patients with thrombotic thrombocytopenic purpura and evidence of anti-ADAMTS13 autoantibodies (2009), Thromb. Haemost., 101, 233-238.
[Uemura 2009] Uemura, T.; Kaikita, K.; Yamabe, H.; Soejima, K.; Matsukawa, M.; Fuchigami, S.; Tanaka, Y.; Morihisa, K.; Enomoto, K.; Sumida, H.; Sugiyama, S.; Ogawa, H. Changes in plasma von Willebrand factor and ADAMTS13 levels associated with left atrial remodeling in atrial fibrillation (2009), Thromb. Res., 124, 28-32.
[Kobayashi 2009] Kobayashi, T.; Wada, H.; Usui, M.; Sakurai, H.; Matsumoto, T.; Nobori, T.; Katayama, N.; Uemoto, S.; Ishizashi, H.; Matsumoto, M.; Fujimura, Y.; Isaji, S. Decreased ADAMTS13 levels in patients after living donor liver transplantation (2009), Thromb. Res., 124, 541-545.
[Hyun 2009] Hyun, J.; Kim, H.K.; Kim, J.E.; Lim, M.G.; Jung, J.S.; Park, S.; Cho, H.I. Correlation between plasma activity of ADAMTS-13 and coagulopathy, and prognosis in disseminated intravascular coagulation (2009), Thromb. Res., 124, 75-79.
[Taniguchi 2010] Taniguchi, S.; Hashiguchi, T.; Ono, T.; Takenouchi, K.; Nakayama, K.; Kawano, T.; Kato, K.; Matsushita, R.; Nagatomo, M.; Nakamura, S.; Nakashima, T.; Maruyama, I. Association between reduced ADAMTS13 and diabetic nephropathy (2010), Thromb. Res., 125, e310-e316.
[George 2009] George, J. ADAMTS13: What it does, how it works, and why its important (2009), Transfusion, 49, 196-198.
[Davis 2009] Davis, A.K.; Makar, R.S.; Stowell, C.P.; Kuter, D.J.; Dzik, W.H. ADAMTS13 binds to CD36: a potential mechanism for platelet and endothelial localization of ADAMTS13 (2009), Transfusion, 49, 206-213.
[Crawley 2011] Crawley, J.T.; de Groot, R.; Xiang, Y.; Luken, B.M.; Lane, D.A. Unraveling the scissile bond: how ADAMTS13 recognizes and cleaves von Willebrand factor (2011), Blood, 118, 3212-3221.
[Hiura 2010] Hiura, H.; Matsui, T.; Matsumoto, M.; Hori, Y.; Isonishi, A.; Kato, S.; Iwamoto, T.; Mori, T.; Fujimura, Y. Proteolytic fragmentation and sugar chains of plasma ADAMTS13 purified by a conformation-dependent monoclonal antibody (2010), J. Biochem., 148, 403-411.
[Skipwith 2010] Skipwith, C.G.; Cao, W.; Zheng, X.L. Factor VIII and platelets synergistically accelerate cleavage of von Willebrand factor by ADAMTS13 under fluid shear stress (2010), J. Biol. Chem., 285, 28596-28603.
[Lenting 2010] Lenting, P.; Rastegarlari, G. ADAMTS-13: Double trouble for von Willebrand factor (2010), J. Thromb. Haemost., 8, 2775-2777.
[Veyradier 2011] Veyradier, A.; Coppo, P. ADAMTS13, von Willebrand factor specific cleaving protease (2011), Med. Sci. (Paris), 27, 1097-1105.
[Hershko 2012] Hershko, K.; Simhadri, V.L.; Blaisdell, A.; Hunt, R.C.; Newell, J.; Tseng, S.C.; Hershko, A.Y.; Choi, J.W.; Sauna, Z.E.; Wu, A.; Bram, R.J.; Komar, A.A.; Kimchi-Sarfaty, C. Cyclosporin A impairs the secretion and activity of ADAMTS13 (a disintegrin and metalloprotease with thrombospondin type 1 repeat) (2012), J. Biol. Chem., 287, 44361-44371.
[De Cock 2015] De Cock, E.; Hermans, C.; De Raeymaecker, J.; De Ceunynck, K.; De Maeyer, B.; Vandeputte, N.; Vandenbulcke, A.; Deckmyn, H.; Rottensteiner, H.; De Maeyer, M.; De Meyer, S.F.; Vanhoorelbeke, K. The novel ADAMTS13-p.D187H mutation impairs ADAMTS13 activity and secretion and contributes to thrombotic thrombocytopenic purpura in mice (2015), J. Thromb. Haemost., 13, 283-292.
[Gogia 2015] Gogia, S.; Lo, C.Y.; Neelamegham, S. Detection of plasma protease activity using microsphere-cytometry assays with E. coli derived substrates: VWF proteolysis by ADAMTS13 (2015), PLoS ONE, 10, e0126556.
[Muia 2014] Muia, J.; Zhu, J.; Gupta, G.; Haberichter, S.L.; Friedman, K.D.; Feys, H.B.; Deforche, L.; Vanhoorelbeke, K.; Westfield, L.A.; Roth, R.; Tolia, N.H.; Heuser, J.E.; Sadler, J.E. Allosteric activation of ADAMTS13 by von Willebrand factor (2014), Proc. Natl. Acad. Sci. USA, 111, 18584-18589.
[Ling 2018] Ling, J.; Ma, Z.; Liu, L.; Yin, J.; Su, J.; Shen, F.; Xie, L.; Hu, S. Identification of a crucial tryptophan residue in ADAMTS13 required for its secretion and enzymatic activity (2018), Clin. Exp. Pharmacol. Physiol., 45, 1181-1186 .
[Graham 2019] Graham, S.M.; Chen, J.; Le, J.; Ling, M.; Chung, D.W.; Liles, W.C.; Lopez, J.A. Von Willebrand factor adhesive activity and ADAMTS13 protease activity in HIV-1-infected men (2019), Int. J. Med. Sci., 16, 276-284 .
[Rottensteiner 2019] Rottensteiner, H.; Kaufmann, S.; Rathgeb, A.; Kink, B.; Plaimauer, B.; Matthiessen, P.; Hann, S.; Scheiflinger, F. Temperature-dependent irreversible conformational change of recombinant ADAMTS13 upon metal ion chelation (2019), J. Thromb. Haemost., 17, 995-1002 .
[Guo 2019] Guo, R.; Xie, Y.; Yang, J.; Lu, H.; Ye, P.; Jin, L.; Lin, W. Increasing plasma ADAMTS13 activity is associated with HBeAg seroconversion in chronic hepatitis B patients during 5 years of entecavir treatment (2019), Sci. Rep., 9, 5916 .
[Kumar 2017] Kumar, M.; Cao, W.; McDaniel, J.K.; Pham, H.P.; Raju, D.; Nawalinski, K.; Frangos, S.; Kung, D.; Zager, E.; Kasner, S.E.; Levine, J.M.; Zheng, X.L. Plasma ADAMTS13 activity and von Willebrand factor antigen and activity in patients with subarachnoid haemorrhage (2017), Thromb. Haemost., 117, 691-699 .
[Clark 2018] Clark, C.C.; Mebius, M.M.; de Maat, S.; Tielens, A.G.M.; de Groot, P.G.; Urbanus, R.T.; Fijnheer, R.; Hazenberg, B.P.C.; van Hellemond, J.J.; Maas, C. Truncation of ADAMTS13 by plasmin enhances its activity in plasma (2018), Thromb. Haemost., 118, 471-479 .
[Connell 2016] Connell, N.T.; Cheves, T.; Sweeney, J.D. Effect of ADAMTS13 activity turnaround time on plasma utilization for suspected thrombotic thrombocytopenic purpura (2016), Transfusion, 56, 354-359 .
[Nixon 2019] Nixon, C.; Guertin, C.; Sweeney, J. Falsely low ADAMTS13 activity caused by levofloxacin (2019), Transfusion, 59, 2752-2753 .